EC 1.1.1.132: GDP-mannose 6-dehydrogenase (BRENDA)
Reaction: GDP-D-mannose + 2 NAD+ + H2O = GDP-D-mannuronate + 2 NADH + 2 H+
Class: Oxidoreductases > Acting on the CH-OH group of donors > With NAD+ or NADP+ as acceptor
Synonyms: algD, GDP mannose dehydrogenase, GDP-D-mannose dehydrogenase, GDP-mannose dehydrogenase, GMD, GMD1, GMD2, guanosine diphosphate mannose dehydrogenase, guanosine diphospho-D-mannose dehydrogenase, guanosine diphosphomannose dehydrogenase
BRENDA pathways: alginate biosynthesis
KEGG pathways: Amino sugar and nucleotide sugar metabolism; Fructose and mannose metabolism
MetaCyc pathways: alginate biosynthesis I (algal); alginate biosynthesis II (bacterial)

Protein in Pseudomonas aeruginosa: mucoid strain 8821; enzyme overproduced using a plasmid vector containing algD under control of the tac promoter [Roychoudhury 1989]; no activity in nonmucoid mutants; mucoid strain PA7563 [Pugashetti 1983]; expressed in several mutants; no activity in nonmucoid mutants [Deretic 1987]; mucoid strains of cystic fibrosis patients 8821, its high-alginate-producing spontaneously variant 8821M, IST23, IST27 and IST30, mucoid strains derived from the spontaneous nonmucoid strains during prolonged incubation under nutrient limitation in acetamide broth (Nm), rich in PolyP, no activity in spontaneous swiched nonmucoid variants (N) of initial isolated mucoid strains [Tavares 1999]; mucoid strains of cystic fibrosis patients 8821 and its high-alginate-producing spontaneously variant 8821M, enzyme overproduced using 2 different plasmid vectors containing algD under control of the tac promoter mobilized into both strains [Martins 1991]; enzyme overproduced using 3 different plasmid vectors containing algD under control of the tac promoter expressed in non-mucoid strain PAO1 and mucoid strain PAO568, pPT3 and pPT4 are forward and reverse clones contain leader sequence with possible transcriptional/translational regulatory sequences of algD gene, no significant activity with pMMB66EH and pPT4 in either IPTG induced or non induced Escherichia coli, mucoid and non-mucoid Pseudomonas aeruginosa strains [Tatnell 1996]; A22 alg+, selected from mucoid strain IPA22 [Elloumi 1992]; algD gene overproduced in strain 8822 using a plasmid vector containing algD under control of the tac promoter [Roychoudhury 1992]; mucoid clinical isolate PT-1578 and non-mucoid PAO1, very low activity of PAO1 regardless whether using nutrient-rich or poor medium, low activity with PT-1578 on enriched, increased on nutritionally poor medium [Mitsuya 2000]; overexpression of tac promoter controlled algD gene containing different plasmids in mucoid strains FRD1 and PAO568 and non-mucoid strains FRD2 and PAO1 [Tatnell 1994]; studied in [Naught 2002]; algD (P11759) [Snook 2003, Li 2008, Beswick 2020]; gene algD [Kimmel 2005]
Reaction and mechanism in Pseudomonas aeruginosa: GDP-D-mannose + 2 NAD+ + H2O = GDP-D-mannuronate + 2 NADH + 2 H+ (class of 4-electron transfer dehydrogenases) [Roychoudhury 1992]
Natural substrates and products in Pseudomonas aeruginosa: key enzyme in alginate biosynthesis [Roychoudhury 1989]; GDP-D-mannose + NAD+ + H2O -> GDP-D-mannunorate + NADH (the enzyme catalyzes the first committed step in alginate biosynthesis) [Kimmel 2005]; GMD is the key enzyme in alginate biosynthesis. Biofilm-forming bacteria Pseudomonas aeruginosa is a common pathogen in mechanically ventilated newborns, which can cause life-threatening infections [Li 2008]
Substrates and products in Pseudomonas aeruginosa: GDP-D-mannose + NAD+ + H2O -> GDP-D-mannuronate + NADH [Roychoudhury 1989]; GDP-mannose + NAD+ + H2O -> GDP-mannuronate + NADH [Roychoudhury 1989, Pugashetti 1983, Deretic 1987, Elloumi 1992, Roychoudhury 1992, Mitsuya 2000]; no substrate: D-mannose, UDP-D-mannose, UDP-D-glucose, TDP-D-glucose, CDP-D-glucose [Roychoudhury 1989]; GDP-mannose + NAD+ + H2O => GDP-mannuronate + NADH [Tavares 1999, Martins 1991, Tatnell 1996, Tatnell 1994]; GDP-D-mannose + NAD+ + H2O -> GDP-D-mannunorate + NADH [Kimmel 2005]; GDP-D-mannose + 2 NAD+ + H2O -> GDP-D-mannuronate + 2 NADH + 2 H+ [Beswick 2020]
Cofactors in Pseudomonas aeruginosa: NAD+ [Roychoudhury 1989, Pugashetti 1983, Deretic 1987, Tavares 1999, Martins 1991, Tatnell 1996, Elloumi 1992, Roychoudhury 1992, Mitsuya 2000, Tatnell 1994, Kimmel 2005]; NAD+ (cooperative behaviour with respect to NAD+ binding, sensitive to pH) [Naught 2002]
Inhibitors (-) in Pseudomonas aeruginosa: ATP (26% inhibition at 1 mM) [Roychoudhury 1989]; D-maltose (17% inhibition at 1 mM) [Roychoudhury 1989]; GDP-D-glucose (25% inhibition at 1 mM) [Roychoudhury 1989]; GMP (competitive, 52% inhibition at 1 mM; competitive, most potent) [Roychoudhury 1989]; iodacetamide (40% inactivation within 30 min, complete reactivation by dithiothreitol) [Roychoudhury 1989]; iodoacetamide (40% inactivation after 30 min preincubation) [Roychoudhury 1989]; maltose [Roychoudhury 1989]; full reactivation by dithiothreitol (25 mM) after p-hydroxymercuribenzoate or iodoacetamide inactivation [Roychoudhury 1989]; p-hydroxymercuribenzoate (96% inactivation after 5 min preincubation; 96% inactivation within 5 min, complete reactivation by dithiothreitol) [Roychoudhury 1989]; 5'-(3-hydroxypropyl)-amino-5'-deoxy-guanosine (only after preincubation with enzyme) [Elloumi 1992]; 5'-azido-5'-deoxy-guanosine (only after preincubation with enzyme) [Elloumi 1992]; 5'-azido-5'-deoxy-N2-2',3'-O-triacetylguanosine (only after preincubation with enzyme) [Elloumi 1992]; 5'[[[[(2'',3'',4'',6''-tetra-O-acetyl 6''-ethynyl)alpha-D-mannopyranosyl oxy]-carbonyl]amino]sulfonyl]-2',3'-isopropylidene N2-acetyl guanosine (GDP-analog, 0.1 mM, 60% inhibition) [Elloumi 1992]; guanosine (slight inhibition only after preincubation with enzyme) [Elloumi 1992]; strains which resist 0.005 mg/ml of tobramycin treated by 5'-(3-hydroxypropyl)-amino-5'-deoxy-guanosine, tetra-O-acetylmannopyranose and 5'[[[[(2'',3'',4'',6''-tetra-O-acetyl 6''-ethynyl)alpha-D-mannopyranosyl oxy]-carbonyl]amino]sulfonyl]-2',3'-isopropylidene N2-acetyl guanosine recover 20, 75 and 85% of their sensisivity towards tobramycin [Elloumi 1992]; N2-acetyl-2',3'-isopropylidene guanosine (only after preincubation with enzyme) [Elloumi 1992]; N2-acetyl-5'-amino-5'-deoxy-2',3'-O-acetylguanosine (only after preincubation with enzyme) [Elloumi 1992]; N2-acetyl-5'-amino-5'-deoxy-guanosine (only after preincubation with enzyme) [Elloumi 1992]; N2-acetyl-guanosine (only after preincubation with enzyme) [Elloumi 1992]; tetra-O-acetylmannopyranose (GDP-analog, 0.1 mM, 75% inhibition) [Elloumi 1992]; GMP [Roychoudhury 1992]; erythromycin (potent dose-dependent inhibitory effect, inhibition of biofilm formation, PT-1578) [Mitsuya 2000]; midecamycin (weaker inhibition, no biofilm destruction, PT-1578) [Mitsuya 2000]; penicillic acid (irreversible inactivation) [Kimmel 2005]; ambroxol (i.e. 2-amino-3,5-dibromo-N-[trans-4-hydroxycyclohexyl]benzylamine, inhibits GMD activity, reduces the production of alginate, the expression of the important genes, and affects the structure of mucoid Pseudomonas aeruginosa biofilms, overview; reduces activity of the key enzyme GMD in alginate biosynthesis in a concentration-dependent manner) [Li 2008]
Inhibitors (-) in Pseudomonas aeruginosa: C6-amido-GDP-D-mannose (mixed mechanism of inhibition) [Beswick 2020]
Ki in Pseudomonas aeruginosa: 0.0227 mM for GMP (24°C, pH 8.0) [Roychoudhury 1989]; inactivation kinetics of recombinant wild-type and mutant enzymes with penicillic acid [Kimmel 2005]
IC50 in Pseudomonas aeruginosa: 0.112 mM for C6-amido-GDP-D-mannose (pH and temperature not specified in the publication) [Beswick 2020]
KM in Pseudomonas aeruginosa: 0.0149 mM for GDP-D-mannose [Roychoudhury 1989]; 0.0149 mM for GDP-D-mannose (24°C, pH 8.0) [Roychoudhury 1989]; 0.185 mM for NAD+ (cosubstrate GDP-D-mannose) [Roychoudhury 1989]; 0.185 mM for NAD+ (24°C, pH 8.0) [Roychoudhury 1989]; in phosphate buffer, enzyme shows Michaelis-Menten kinetics, in Tris buffer, enzyme shows marked cooperativity with respect to NAD+ binding. Phosphate and GMP are allosteric effectors [Naught 2002]; 0.1 mM for NAD+ (pH 8.0, phosphate buffer) [Naught 2002]; 0.009 mM for GDP-D-mannose (pH 8.0, 5°C, recombinant wild-type enzyme) [Kimmel 2005]; 0.023 mM for GDP-D-mannose (pH 8.0, 5°C, recombinant mutant C213A) [Kimmel 2005]; 0.045 mM for GDP-D-mannose (pH 8.0, 5°C, recombinant mutant C268A) [Kimmel 2005]; 0.19 mM for NAD+ (pH 8.0, 5°C, recombinant mutant C213A) [Kimmel 2005]; 0.21 mM for NAD+ (pH 8.0, 5°C, recombinant wild-type enzyme) [Kimmel 2005]; 0.51 mM for NAD+ (pH 8.0, 5°C, recombinant mutant C268A) [Kimmel 2005]
Specific activity in Pseudomonas aeruginosa: 1.068 µmol/min/mg [Roychoudhury 1989]; 1068 µmol/min/mg (24°C, pH 8.0) [Roychoudhury 1989]; 0.002-0.015 µmol/min/mg (mucoid forms, activity correlated with alginate production and level of transcription of algD gene) [Tavares 1999]; increase of activity has only limited effect on the stimulation of alginate synthesis, existance of other rate-limiting enzymatic step suggested [Martins 1991]; 0.0058 µmol/min/mg (+/-0.002, 8821/pMMB24, not IPTG induced) [Martins 1991]; 0.0128 µmol/min/mg (+/-0.0018, 8821/pVD211, not IPTG induced) [Martins 1991]; 0.0226 µmol/min/mg (+/-0.0025, 8821/pVD211, induced by 0.5 mM IPTG) [Martins 1991]; 0.0265 µmol/min/mg (+/-0.003, 8821/pVD211, induced by 3 mM IPTG) [Martins 1991]; 0.028 µmol/min/mg (+/-0.0029, 8821M/pMMB24, not IPTG induced) [Martins 1991]; 0.0579 µmol/min/mg (+/-0.0029, 8821/pVD211, not IPTG induced) [Martins 1991]; 0.084 µmol/min/mg (+/-0.0019, 8821/pVD211, induced by 0.5 mM IPTG) [Martins 1991]; 0.0942 µmol/min/mg (+/-0.004, 8821/pVD211, induced by 3 mM IPTG) [Martins 1991]; 0.00015 µmol/min/mg (+/-0.00001, S17-1/pPT4, with IPTG) [Tatnell 1996]; 0.00017 µmol/min/mg (+/-0.00002, S17-1/pMMB66EH and S17-1/pPT4 without IPTG) [Tatnell 1996]; 0.00022 µmol/min/mg (+/-0.00001, S17-1/pMMB66EH, with IPTG) [Tatnell 1996]; 0.00034 µmol/min/mg (+/-0.00006, S17-1/pPT3, without IPTG) [Tatnell 1996]; 0.0009 µmol/min/mg (+/-0.0003, PAO1/pMMB66EH, without IPTG) [Tatnell 1996]; 0.0009 µmol/min/mg (+/-0.0002, PAO1/pMMB66EH, with IPTG) [Tatnell 1996]; 0.013 µmol/min/mg (+/-0.003, PAO1/pPT3, without IPTG) [Tatnell 1996]; 0.014 µmol/min/mg (+/-0.0014, PAO1/pPT4, with IPTG) [Tatnell 1996]; 0.0147 µmol/min/mg (+/-0.0014, PAO1/pPT4, without IPTG) [Tatnell 1996]; 0.0176 µmol/min/mg (+/-0.0009, PAO568/pMMB66EH, with IPTG) [Tatnell 1996]; 0.0182 µmol/min/mg (+/-0.0003, PAO568/pMMB66EH, without IPTG) [Tatnell 1996]; 0.0223 µmol/min/mg (+/-0.0011, PAO568/pPT3, without IPTG) [Tatnell 1996]; 0.0251 µmol/min/mg (+/-0.0027, PAO568/pPT4, without IPTG) [Tatnell 1996]; 0.0254 µmol/min/mg (+/-0.004, PAO568/pPT4, with IPTG) [Tatnell 1996]; 0.1895 µmol/min/mg (+/-0.00702, S17-1/pPT3, with IPTG) [Tatnell 1996]; 0.2041 µmol/min/mg (+/-0.00932, PAO1/pPT3, with IPTG) [Tatnell 1996]; 0.2378 µmol/min/mg (+/-0.0552, PAO568/pPT3, with IPTG) [Tatnell 1996]; presence of 1 mM GDP-mannose, GDP-glucose, GMP, GDP, GTP or cGMP retards tryptic digest of enzyme and protects subsequent loss of enzyme activity, amino-terminal domain contains substrate and cofactor binding sites, carboxy-terminal domain is essential for catalytic activity [Roychoudhury 1992]
Specific activity in Pseudomonas aeruginosa: higher enzyme activities after IPTG induction only for pPT3 containing strains, low GDP-mannuronate production with pMMB66EH only detectable in mucoid strains, higher with pPT3 with increase in cells of mucoid and non-mucoid strains with IPTG, alginate formation occurs only in mucoid strains without significant increase with IPTG, later enzyme of alginate biosynthesis suggested to become rate-limiting [Tatnell 1994]; 0.0004 µmol/min/mg (+/-0.00008, PAO1/pMMB66EH, mid-exponential, without IPTG) [Tatnell 1994]; 0.00056 µmol/min/mg (+/-0.00024, PAO1/pMMB66EH, early-stationary, with IPTG) [Tatnell 1994]; 0.00076 µmol/min/mg (+/-0.00016, FRD2/pMMB66EH, mid-exponential, with IPTG) [Tatnell 1994]; 0.00089 µmol/min/mg (+/-0.0002, FRD2/pMMB66EH, mid-exponential, without IPTG) [Tatnell 1994]; 0.00091 µmol/min/mg (+/-0.00042, PAO1/pMMB66EH, mid-exponential, with IPTG) [Tatnell 1994]; 0.00094 µmol/min/mg (+/-0.00052, FRD2/pMMB66EH, early-stationary, with IPTG) [Tatnell 1994]; 0.00106 µmol/min/mg (+/-0.00062, PAO1/pMMB66EH, early-stationary, without IPTG) [Tatnell 1994]; 0.0013 µmol/min/mg (+/-0.00004, FRD2/pMMB66EH, early-stationary, without IPTG) [Tatnell 1994]; 0.00685 µmol/min/mg (+/-0.00228, FRD1/pMMB66EH, mid-exponential, with IPTG) [Tatnell 1994]; 0.00749 µmol/min/mg (+/-0.00187, PAO1/pPT3, mid-exponential, without IPTG) [Tatnell 1994]; 0.00936 µmol/min/mg (+/-0.00063, PAO1/pPT3, early-stationary, without IPTG) [Tatnell 1994]; 0.00968 µmol/min/mg (+/-0.00155, FRD1/pMMB66EH, mid-exponential, without IPTG) [Tatnell 1994]; 0.00992 µmol/min/mg (+/-0.00105, PAO568/pMMB66EH, mid-exponential, without IPTG) [Tatnell 1994]; 0.01097 µmol/min/mg (+/-0.00195, FRD2/pPT4, early-stationary, with IPTG) [Tatnell 1994]; 0.01232 µmol/min/mg (+/-0.00397, PAO568/pMMB66EH, mid-exponential, with IPTG) [Tatnell 1994]; 0.01249 µmol/min/mg (+/-0.00113, FRD2/pPT4, early-stationary, without IPTG) [Tatnell 1994]; 0.01283 µmol/min/mg (+/-0.00348, FRD2/pPT3, early-stationary, without IPTG) [Tatnell 1994]; 0.01312 µmol/min/mg (+/-0.0031, FRD2/pPT3, mid-exponential, without IPTG) [Tatnell 1994]; 0.01401 µmol/min/mg (+/-0.00147, PAO1/pPT4, early-stationary, with IPTG) [Tatnell 1994]; 0.01436 µmol/min/mg (+/-0.00303, FRD1/pPT3, mid-exponential, without IPTG) [Tatnell 1994]; 0.01472 µmol/min/mg (+/-0.00135, PAO1/pPT4, early-stationary, without IPTG) [Tatnell 1994]; 0.01886 µmol/min/mg (+/-0.00526, PAO568/pMMB66EH, early-stationary, without IPTG) [Tatnell 1994]
Specific activity in Pseudomonas aeruginosa: 0.01891 µmol/min/mg (+/-0.0001, PAO568/pPT3, mid-exponential, without IPTG) [Tatnell 1994]; 0.02322 µmol/min/mg (+/-0.00432, PAO568/pMMB66EH, early-stationary, with IPTG) [Tatnell 1994]; 0.02418 µmol/min/mg (+/-0.00628, FRD1/pMMB66EH, early-stationary, without IPTG) [Tatnell 1994]; 0.02514 µmol/min/mg (+/-0.00274, PAO568/pPT4, early-stationary, without IPTG) [Tatnell 1994]; 0.02542 µmol/min/mg (+/-0.00139, PAO568/pPT4, early-stationary, with IPTG) [Tatnell 1994]; 0.02574 µmol/min/mg (+/-0.00581, FRD1/pMMB66EH, early-stationary, with IPTG) [Tatnell 1994]; 0.02671 µmol/min/mg (+/-0.00459, FRD1/pPT4, early-stationary, with IPTG) [Tatnell 1994]; 0.02905 µmol/min/mg (+/-0.00427, FRD1/pPT4, early-stationary, without IPTG) [Tatnell 1994]; 0.02994 µmol/min/mg (+/-0.0066, PAO568/pPT3, early-stationary, without IPTG) [Tatnell 1994]; 0.03208 µmol/min/mg (+/-0.00629, FRD1/pPT3, early-stationary, without IPTG) [Tatnell 1994]; 0.1259 µmol/min/mg (+/-0.02878, PAO1/pPT3, mid-exponential, with IPTG) [Tatnell 1994]; 0.1364 µmol/min/mg (+/-0.01055, FRD2/pPT3, mid-exponential, with IPTG) [Tatnell 1994]; 0.1627 µmol/min/mg (+/-0.03188, PAO568/pPT3, mid-exponential, with IPTG) [Tatnell 1994]; 0.1758 µmol/min/mg (+/-0.03971, FRD1/pPT3, mid-exponential, with IPTG) [Tatnell 1994]; 0.1919 µmol/min/mg (+/-0.00268, PAO568/pPT3, early-stationary, with IPTG) [Tatnell 1994]; 0.2037 µmol/min/mg (+/-0.06998, PAO1/pPT3, early-stationary, with IPTG) [Tatnell 1994]; 0.2097 µmol/min/mg (+/-0.03274, FRD1/pPT3, early-stationary, with IPTG) [Tatnell 1994]; 0.2196 µmol/min/mg (+/-0.05517, FRD2/pPT3, early-stationary, with IPTG) [Tatnell 1994]
Localisation in Pseudomonas aeruginosa: soluble [Roychoudhury 1989]
Variants in Pseudomonas aeruginosa: C213A (site-directed mutagenesis, 1.8fold increased Vmax compared to the wild-type enzyme) [Kimmel 2005]; C268A (site-directed mutagenesis, 250fold reduced Vmax, 5fold increased KM, and reduced sensitivity to penicillic acid inactivation compared to the wild-type enzyme) [Kimmel 2005]
Subunits in Pseudomonas aeruginosa: hexamer (6 * 48000, SDS-PAGE) [Roychoudhury 1989]; N-terminal amino acid sequence [Roychoudhury 1989]; hexamer [Tatnell 1996, Tatnell 1994]; forms a domain-swapped dimer with two polypeptide chains contributing to each active site, crystallization data [Snook 2003]; peptide mapping of recombinant wild-type and mutant enzymes with MALDI-TOF mass spectrometry [Kimmel 2005]
Molecular weight in Pseudomonas aeruginosa: 48000 Da (6 * 48000, SDS-PAGE) [Roychoudhury 1989]; 290000 Da (gel filtration) [Roychoudhury 1989]; 47600 Da (estimation of open reading frame) [Deretic 1987]; 48000 Da (SDS-PAGE, Escherichia coli and Pseudomonas aeruginosa expressed polypeptide) [Deretic 1987]; 48000 Da (SDS-PAGE) [Roychoudhury 1992, Tatnell 1994]
pH optimum in Pseudomonas aeruginosa: 7.7 [Roychoudhury 1989]; 8 (assay at) [Kimmel 2005]; 7 (assay at) [Li 2008]
Temperature optimum in Pseudomonas aeruginosa: 50 °C [Roychoudhury 1989]; 25 °C (assay at) [Kimmel 2005]; 37 °C (assay at) [Li 2008]
Thermal stability in Pseudomonas aeruginosa: 50 °C (above, 2-3 min, loss of activity) [Roychoudhury 1989]
Stability in Pseudomonas aeruginosa: repeated freezing/thawing leads to decrease of activity [Roychoudhury 1992]
Storage in Pseudomonas aeruginosa: -70°C, 1-3 mg/ml purified protein, 50 mM triethanolamine acetate, pH 7.6, 1 mM DTT [Roychoudhury 1992]
Crystal structure in Pseudomonas aeruginosa: ternary complex with NAD and product GDP-mannuronic acid [Snook 2003]
Cloning in Pseudomonas aeruginosa: gene algD, overexpression of wild-type and mutant enzymes in Escherichia coli [Kimmel 2005]
Purification in Pseudomonas aeruginosa: pH/heat treatment acetone precipitation HPLC gel filtration chromatography [Roychoudhury 1989]; ammonium sulfate precipitation [Pugashetti 1983]; protamine sulfate precipitation, gel exclusion, ion exchange chromatography [Elloumi 1992]; recombinant wild-type and mutant enzymes from Escherichia coli by gel filtration of enzyme with tightly bound GDP-mannuronic acid and NAD+, dialysis and ion exchange chromatography [Kimmel 2005]
Renaturation in Pseudomonas aeruginosa: inactivation by iodacetamide or p-hydroxymercuribenzoate is completely reversible [Roychoudhury 1989]
Names used in Pseudomonas aeruginosa: GDP-mannose dehydrogenase [Kimmel 2005, Li 2008]; GMD [Kimmel 2005, Li 2008, Beswick 2020]; guanosine diphospho-D-mannose dehydrogenase [Li 2008]; GDP-D-mannose dehydrogenase [Beswick 2020]; guanosine diphosphate mannose dehydrogenase [Beswick 2020]

Protein in Saccharina japonica: studied in [Zhang 2016]
Natural substrates and products in Saccharina japonica: GDP-D-mannose + NAD+ + H2O -> GDP-D-mannuronate + NADH + H+ [Zhang 2016]
Cofactors in Saccharina japonica: NAD+ [Zhang 2016]
Metals and ions in Saccharina japonica: Ca2+ (activator of isoform GMD1 with 178.05% activity at 1 mM) [Zhang 2016]; Mg2+ (133.79% activity of isoform GMD1 at 1 mM, 120.25% activity of isoform GMD2 at 1 mM) [Zhang 2016]
Inhibitors (-) in Saccharina japonica: Ca2+ (inhibitor of isoform GMD2 with 71.86% residual activity at 1 mM) [Zhang 2016]; Mn2+ [Zhang 2016]; Zn2+ (potent inhibitor with 0.75% residual activity at 1 mM for both isoforms GMD1 and GMD2) [Zhang 2016]
KM in Saccharina japonica: 0.139 mM for NAD+ (isoform GMD1, at pH 8.0 and 30°C) [Zhang 2016]; 0.177 mM for GDP-D-mannose (isoform GMD2, at pH 8.3 and 20°C) [Zhang 2016]; 0.195 mM for NAD+ (isoform GMD2, at pH 8.3 and 20°C) [Zhang 2016]; 0.289 mM for GDP-D-mannose (isoform GMD1, at pH 8.0 and 30°C) [Zhang 2016]
Subunits in Saccharina japonica: x * 34460, isoform GMD2, calculated from amino acid sequence [Zhang 2016]; x * 35200, isoform GMD2, calculated from amino acid sequence [Zhang 2016]
Molecular weight in Saccharina japonica: 34460 Da [Zhang 2016]; 35200 Da [Zhang 2016]
pH optimum in Saccharina japonica: 8 (isoform GMD1) [Zhang 2016]; 8.3 (isoform GMD2) [Zhang 2016]
Temperature optimum in Saccharina japonica: 20 °C (isoform GMD1) [Zhang 2016]; 30 °C (isoform GMD1) [Zhang 2016]
pI in Saccharina japonica: 5.2 (isoform GMD1, calculated from amino acid sequence) [Zhang 2016]; 5.4 (isoform GMD2, calculated from amino acid sequence) [Zhang 2016]
Cloning in Saccharina japonica: expressed in Escherichia coli [Zhang 2016]
Purification in Saccharina japonica: amylose resin column chromatography [Zhang 2016]
Names used in Saccharina japonica: GDP-mannose dehydrogenase [Zhang 2016]; GMD1 (isoform) [Zhang 2016]; GMD2 (isoform) [Zhang 2016]

Protein in Ectocarpus siliculosus: studied in [Tenhaken 2011]
Substrates and products in Ectocarpus siliculosus: GDP-D-mannose + NAD+ + H2O -> GDP-D-mannuronate + NADH [Tenhaken 2011]
Metals and ions in Ectocarpus siliculosus: CoCl2 (at 1 mM CoCl2 44% enzymatic activity) [Tenhaken 2011]; CuSO4 (at 1 mM CuSO4 no enzymatic activity) [Tenhaken 2011]; FeCl3 (at 1 mM FeCl3 49% enzymatic activity) [Tenhaken 2011]; FeSO4 (at 1 mM FeSO4 77% enzymatic activity) [Tenhaken 2011]; K+ (increases activity) [Tenhaken 2011]; Na+ (increases activity) [Tenhaken 2011]; PCMB (0.025 mM, 0.8% activity) [Tenhaken 2011]
Inhibitors (-) in Ectocarpus siliculosus: NADPH (weak inhibitor of reaction) [Tenhaken 2011]
KM in Ectocarpus siliculosus: 0.086 mM for NAD+ (pH and temperature not specified in the publication) [Tenhaken 2011]; 0.095 mM for GDP-D-mannose (pH and temperature not specified in the publication) [Tenhaken 2011]
Subunits in Ectocarpus siliculosus: dimer (2 * 35000, gel filtration) [Tenhaken 2011]
Molecular weight in Ectocarpus siliculosus: 34000 Da (SDS-PAGE) [Tenhaken 2011]; 35000 Da (2 * 35000, gel filtration) [Tenhaken 2011]; 70000 Da (gel filtration) [Tenhaken 2011]
pH optimum in Ectocarpus siliculosus: 8.75 (assay at) [Tenhaken 2011]
pH range in Ectocarpus siliculosus: 8.75-9 (optimal pH range, enzyme inactive below pH 7) [Tenhaken 2011]
Thermal stability in Ectocarpus siliculosus: 30 °C (enzyme partly inactivated above 30°C) [Tenhaken 2011]; 45 °C (enzyme fully inactivated at 45°C after 15 min) [Tenhaken 2011]
Cloning in Ectocarpus siliculosus: expressed in Escherichia coli as a His-tagged fusion protein [Tenhaken 2011]
Purification in Ectocarpus siliculosus: using Ni-NTA chromatography [Tenhaken 2011]
Names used in Ectocarpus siliculosus: GDP-mannose dehydrogenase [Tenhaken 2011]; GMD [Tenhaken 2011]

Protein in Arthrobacter sp.: NRRL B1973 [Preiss 1966]; studied in [Preiss 1964]
Substrates and products in Arthrobacter sp.: Deoxy-GDP-D-mannose + 2 NAD+ + H2O <=> deoxy-GDP-D-mannuronate + 2 NADH + 2 H+ [Preiss 1966, Preiss 1964]; deoxy-GDP-D-mannose + NAD+ + H2O -> deoxy-GDP-D-mannuronate + NADH [Preiss 1966, Preiss 1964]; GDP-mannose + NAD+ + H2O -> GDP-mannuronate + NADH [Preiss 1966]; GDP-mannose + NAD+ + H2O => GDP-mannuronate + NADH [Preiss 1964]
Cofactors in Arthrobacter sp.: NAD+ [Preiss 1966, Preiss 1964]; NADH [Preiss 1964]
KM in Arthrobacter sp.: 0.017 mM for GDP-mannose [Preiss 1966, Preiss 1964]; 0.084 mM for deoxy-GDP-D-mannose [Preiss 1966, Preiss 1964]; 0.26 mM for NAD+ (cosubstrate 0.3 mM GDP-mannose) [Preiss 1966, Preiss 1964]
Specific activity in Arthrobacter sp.: 0.39 µmol/min/mg [Preiss 1966]; 0.245 µmol/min/mg [Preiss 1964]
pH optimum in Arthrobacter sp.: 8.2 (Tris buffer) [Preiss 1966, Preiss 1964]
Storage in Arthrobacter sp.: -15°C, protein concentration above 1 mg/ml, at least 1 month [Preiss 1966]
Purification in Arthrobacter sp.: protamine sulfate fractionation [Preiss 1966]; ammonium sulfate fractionation, affinity chromatography [Preiss 1964]

Protein in Azotobacter vinelandii: SM52B, mutant of A. vinelandii NCIB 9068, alginate-prducing ability, no activity with sorbitol as sole carbon source during batch growth, enzyme not produced, loss of ability to synthesise alginate during prolonged continuous culture after 300 h for mutant and more than 1000 h for parent strain, ability transferable by conjugation [Horan 1983]; NCIB 8789, water soluble polysaccharide producing strains E, W and O [Couperwhite 1975]; studied in [Manzo 2011]
Substrates and products in Azotobacter vinelandii: GDP-mannose + NAD+ + H2O -> GDP-mannuronate + NADH [Horan 1983]; GDP-mannose + NAD+ + H2O -> GDP-mannuronate + NADH (product: water-soluble and insoluble polysaccharides are produced, containing glucuronic and mannuronic acid, glucose and rhamnose, GDP-D-mannose dehydrogenase activity detected in 30 h cultures and 36 h cultures containing only water-insoluble capsular or water-soluble polysaccharides, respectively) [Couperwhite 1975]
Cofactors in Azotobacter vinelandii: NAD+ [Horan 1983, Couperwhite 1975]
Specific activity in Azotobacter vinelandii: 0.002 µmol/min/mg (inorganic phosphate limitation, 85 h after changing carbon source from sorbitol to sucrose) [Horan 1983]; 0.0025 µmol/min/mg (oxygen limitation) [Horan 1983]
Expression in Azotobacter vinelandii: in Azotobacter vinelandii GacA regulates alginate synthesis through its control of rsmZ1 and rsmZ2 transcription, which in turn relieves the repressing activity of RsmA on algD expression [Manzo 2011]
Names used in Azotobacter vinelandii: algD [Manzo 2011]

Protein in Arthrobacter sp. NRRL B1973: NRRL B1973 [Preiss 1966]
Substrates and products in Arthrobacter sp. NRRL B1973: Deoxy-GDP-D-mannose + 2 NAD+ + H2O <=> deoxy-GDP-D-mannuronate + 2 NADH + 2 H+ [Preiss 1966]; deoxy-GDP-D-mannose + NAD+ + H2O -> deoxy-GDP-D-mannuronate + NADH [Preiss 1966]; GDP-mannose + NAD+ + H2O -> GDP-mannuronate + NADH [Preiss 1966]

Protein in Vibrio sp. QY102: A4ZZ81 [Shi 2008]
Substrates and products in Vibrio sp. QY102: algD is localized in an alginate biosynthesis cluster [Shi 2008]
Cloning in Vibrio sp. QY102: algD cloned into a pMD18 T-vector and transformed into Escherichia coli DH5alpha-competent cells [Shi 2008]
Names used in Vibrio sp. QY102: GDP-mannose dehydrogenase [Shi 2008]

Protein in Pseudomonas aeruginosa ATCC 15692: algD (P11759) [Beswick 2020]
Substrates and products in Pseudomonas aeruginosa ATCC 15692: GDP-D-mannose + 2 NAD+ + H2O -> GDP-D-mannuronate + 2 NADH + 2 H+ [Beswick 2020]

References:
[Preiss 1966] Preiss, J. GDP-mannose dehydrogenase from Arthrobacter (1966), Methods Enzymol., 8, 285-287.
[Roychoudhury 1989] Roychoudhury, S.; Mmay, T.B.; Gill, J.F.; Singh, S.K.; Feingold, D.S.; Chakrabarty, A.M. Purification and characterization of guanosine diphospho-D-mannose dehydrogenase. A key enzyme in the biosynthesis of alginate by Pseudomonas aeruginosa (1989), J. Biol. Chem., 264, 9380-9385.
[Preiss 1964] Preiss, J. Sugar nucleotide reactions in Arthrobacter. II. Biosynthesis of guanosine diphosphomannuronate (1964), J. Biol. Chem., 239, 3127-3132.
[Pugashetti 1983] Pugashetti, B.K.; Vadas, L.; Prihar, H.S.; Feingold, D.S. GDPmannose dehydrogenase and biosynthesis of alginate-like polysaccharide in a mucoid strain of Pseudomonas aeruginosa (1983), J. Bacteriol., 153, 1107-1110.
[Deretic 1987] Deretic, V.; Gill, J.F.; Chakrabarty, A.M. Gene algD coding for GDPmannose dehydrogenase is transcriptionally activated in mucoid Pseudomonas aeruginosa (1987), J. Bacteriol., 169, 351-358.
[Horan 1983] Horan, N.J.; Jarman, T.R.; Dawes, E.A. Studies on some enzymes of alginic acid biosynthesis in Azotobacter vinelandii grown in continuous culture (1983), J. Gen. Microbiol., 129, 2985-2990.
[Couperwhite 1975] Couperwhite, I.; McCallum, M.F. Polysaccharide production and the possible occurrence of GDP-D-mannose dehydrogenase in Azotobacter vinelandii (1975), Antonie van Leeuwenhoek, 41, 25-32.
[Tavares 1999] Tavares, I.M.; Leitao, J.H.; Fialho, A.M.; Sa-Correia, I. Pattern of changes in the activity of enzymes of GDP-D-mannuronic acid synthesis and in the level of transcription of algA, algC and algD genes accompanying the loss and emergence of mucoidy in Pseudomonas aeruginosa (1999), Res. Microbiol., 150, 105-116.
[Martins 1991] Martins, L.O.; Sa-Correia, I. Alginate biosynthesis in mucoid recombinants of Pseudomonas aeruginosa overproducing GDP-mannose dehydrogenase (1991), Enzyme Microb. Technol., 13, 385-389.
[Tatnell 1996] Tatnell, P.J.; Russell, N.J.; Gacesa, P. Overexpression of the GDP-mannose dehydrogenase gene from Pseudomonas aeruginosa (1996), Biochem. Soc. Trans., 24, 405S.
[Elloumi 1992] Elloumi, N.; Moreau, B.; Aguiar, L.; Jaziri, N.; Sauvage, M.; Hulen, C.; Capmau, M.L. Inhibitors of GDP-mannose dehydrogenase of Pseudomonas aeruginosa mucoid strains (1992), Eur. J. Med. Chem., 27, 149-154.
[Roychoudhury 1992] Roychoudhury, S.; Chakrabarty, K.; Ho, Y.K.; Chakrabarty, A.M. Characterization of guanosine diphospho-D-mannose dehydrogenase from Pseudomonas aeruginosa. Structural analysis by limited proteolyses (1992), J. Biol. Chem., 267, 990-996.
[Mitsuya 2000] Mitsuya, Y.; Kawai, S.; Kobayashi, H. Influence of macrolides on guanosine diphospho-D-mannose dehydrogenase activity in Pseudomonas biofilm (2000), J. Infect. Chemother., 6, 45-50.
[Tatnell 1994] Tatnell, P.J.; Russell, N.J.; Gacesa, P. GDP-mannose dehydrogenase is the key regulatory enzyme in alginate biosynthesis in Pseudomonas aeruginosa: evidence from metabolite studies (1994), Microbiology, 140, 1745-1754.
[Naught 2002] Naught, L.E.; Gilbert, S.; Imhoff, R.; Snook, C.; Beamer, L.; Tipton, P. Allosterism and cooperativity in Pseudomonas aeruginosa GDP-mannose dehydrogenase (2002), Biochemistry, 41, 9637-9645.
[Snook 2003] Snook, C.F.; Tipton, P.A.; Beamer, L.J. Crystal structure of GDP-mannose dehydrogenase: a key enzyme of alginate biosynthesis in P. aeruginosa (2003), Biochemistry, 42, 4658-4668.
[Kimmel 2005] Kimmel, J.L.; Tipton, P.A. Inactivation of GDP-mannose dehydrogenase from Pseudomonas aeruginosa by penicillic acid identifies a critical active site loop (2005), Arch. Biochem. Biophys., 441, 132-140.
[Li 2008] Li, F.; Yu, J.; Yang, H.; Wan, Z.; Bai, D. Effects of ambroxol on alginate of mature Pseudomonas aeruginosa biofilms (2008), Curr. Microbiol., 57, 1-7.
[Shi 2008] Shi, X.; Gong, Q.; Cheng, R. Detection of the key enzyme of alginate biosynthesis in Vibrio sp. QY102 (2008), World J. Microbiol. Biotechnol., 24, 1613-1615.
[Tenhaken 2011] Tenhaken, R.; Voglas, E.; Cock, J.M.; Neu, V.; Huber, C.G. Characterization of GDP-mannose dehydrogenase from the brown alga Ectocarpus siliculosus providing the precursor for the alginate polymer (2011), J. Biol. Chem., 286, 16707-16715.
[Manzo 2011] Manzo, J.; Cocotl-Yanez, M.; Tzontecomani, T.; Martinez, V.M.; Bustillos, R.; Velasquez, C.; Goiz, Y.; Solis, Y.; Lopez, L.; Fuentes, L.E.; Nunez, C.; Segura, D.; Espin, G.; Castaneda, M. Post-transcriptional regulation of the alginate biosynthetic gene algD by the Gac/Rsm system in Azotobacter vinelandii (2011), J. Mol. Microbiol. Biotechnol., 21, 147-159.
[Zhang 2016] Zhang, P.; Shao, Z.; Jin, W.; Duan, D. Comparative characterization of two GDP-mannose dehydrogenase genes from Saccharina japonica (Laminariales, Phaeophyceae) (2016), BMC Plant Biol., 16, 62.
[Beswick 2020] Beswick, L.; Dimitriou, E.; Ahmadipour, S.; Zafar, A.; Rejzek, M.; Reynisson, J.; Field, R.A.; Miller, G.J. Inhibition of the GDP-D-mannose dehydrogenase from Pseudomonas aeruginosa using targeted sugar nucleotide probes (2020), ACS Chem. Biol., 15, 3086-3092 .